miRNAs regulate DSB DDR through modulating the core protein components of various pathways
MicroRNAs: new players in the DNA damage response. Hailiang Hu, et al. J Mol Cell Biol. 2011 Jun;3(3):151-158. PMC3104011, F2

miRNAs regulate DSB DDR through modulating the core protein components of various pathways. The key proteins during the DDR pathway are summarized in the order of sensors/mediators, transducers and effectors, while the effectors include DNA repair, cell-cycle checkpoint (G1/S, intra-S and G2/M) and apoptosis mechanisms. Interactions with miRNAs that regulate the expression of DDR protein components are indicated in red.

Automatic matches of the figure's words to Homo sapiens gene names (unchecked): MRE11, RNF168, MDC1, BRCA1, RAD50, ATR, FAS, MIR504, CDK1, MDM2, BAX, CDK2, RAD51B, XRCC4, CDC25A, LIG4, RAD51C, RAD51, BRCA2, CDC25C, PLK1
